TA-test model2 (Virtual Cell model, repository virtualcell/vcdb)

cloned from 'AKARmyocyte' owned by user jsaucer
Saucerman et. al, Systems Analysis of PKA mediated phosphorylation gradients, submitted 2006

This model contains simulations for single-compartment simulations (all except those in Figure 3, which is available as AKARmyocyte_bidomain).

Compartments: ec; cell; membrane

Species
- cAMP_cell [cell]: initial 0
- DMNB_cAMP_cell [cell]: initial 3
- light_spot_cell [cell]: initial ((pow(( - 75.0 + x),2.0) + pow(( - 55.0 + y),2.0)) < 400.0)

Reactions
1. cAMP_photolysis: DMNB_cAMP_cell [cell] <=> cAMP_cell [cell]
   modifier: light_spot_cell [cell]
   rate = (kphot * light * DMNB_cAMP_cell)
   with kphot = 0.1 s-1, light = (((t > ton_global_light) * (t < toff_global_light)) + ((t > ton_local_light) * (t < toff_local_light) * light_spot_cell)) 1, toff_local_light = 0 s, ton_local_light = 0 s, toff_global_light = 0 s, ton_global_light = 0 s
   in cell